SynGO synapse annotation of Rab1a
Organism: Rattus norvegicus
Type: Gene Ontology causal activity model
Rationale: Quantitative mass spectrometric analyses (iTRAQ) of synaptic vesicle docking complexes indicate the presence of RAB1A on presynaptic terminals. 22/2/2017 Pim: -Presynaptic annotation is based on the proteolytic treatment of synaptosomes ["Limited Proteolysis Removes Postsynaptic but Not Presynaptic Proteins from Purified Synaptosomes"] -Rab1A is present in these treated synaptosomes, but is not enriched in SVs --> presynapse.. Experimental description: From main text "To isolate docking complexes from rat brain, we first prepared synaptosomes and subjected them to limited proteolysis to dissociate pre- and postsynaptic membranes"
Gene products: Rab1a

Annotated activities:
1. activity of Rab1a [cell fractionation, mass spectrometry: PMID 23622064]
   occurs in: presynapse (part of cerebral hemisphere) [PMID 23622064]